OptFlux repository model iCM925: Cofactor and Prosthetic Group Biosynthesis
Organism: an organism that the file does not name
1 reaction and 1 gene.

1. GDP diphosphokinase (GDPDPK), EC 2.7.6.5
   atp + gdp → amp + h + ppgpp  (cytoplasm)
   Genes: Cbei_1540